Relations of Homo sapiens PCYT1A in HumanCyc, through Pathway Commons
The pairs below are inferred automatically from reactions and complexes. Any citations are for those, not for the pair itself.

PCYT1A catalyses a step that follows the step catalysed by CTPS1 [PMID 7918629, 9593753, 10899599, 16179339, 16820675]; CTPS2 [PMID 7918629, 9593753, 10899599, 16179339, 16820675]; ENPP7 [PMID 7918629]; NME1 [PMID 7918629, 9924799]; NME2 [PMID 7918629, 9924799]; NME2P1 [PMID 7918629]; NME3 [PMID 7918629]; NME4 [PMID 7918629, 9098850]; NME5 [PMID 7918629]; NME6 [PMID 7918629]; NME7 [PMID 7918629]; SMPD1 [PMID 7918629]; SMPD2 [PMID 7918629]; SMPD3 [PMID 7918629]; SMPD4 [PMID 7918629, 16517606].
PCYT1A catalyses a step that precedes the step catalysed by ADPRM [PMID 7918629].